Mitochondrial pathway: MitoCarta3.0 mitochondrial proteome
Species: Homo sapiens
Database: MitoCarta3.0 (Rath et al. 2021, PMID:33174596)
Child terms with annotated genes: Mitochondrial inner membrane (359); OXPHOS (169); Metabolism (461); Protein import, sorting and homeostasis (86); Mitochondrial matrix (525); Mitochondrial central dogma (231); Small molecule transport (85); Signaling (48); Mitochondrial membrane (34); Mitochondrial dynamics and surveillance (104); Mitochondrial outer membrane (112); Mitochondrial intermembrane space (53)
Further genes annotated only to more specific terms: 1113

Members (23):
- DNAJC28 (DnaJ heat shock protein family (Hsp40) member C28)
- PXMP4 (peroxisomal membrane protein 4)
- SND1 (staphylococcal nuclease and tudor domain containing 1)
- ADCK5 (aarF domain containing kinase 5)
- SDR39U1 (short chain dehydrogenase/reductase family 39U member 1)
- CRY1 (cryptochrome circadian regulator 1)
- SPATA19 (spermatogenesis associated 19)
- PYURF (PIGY upstream open reading frame)
- LYRM9 (LYR motif containing 9)
- TSTD3P (thiosulfate sulfurtransferase like domain containing 3, pseudogene)
- HSDL1 (hydroxysteroid dehydrogenase like 1)
- LYRM1 (LYR motif containing 1)
- ARF5 (ARF GTPase 5)
- OXLD1 (oxidoreductase like domain containing 1)
- MTFR1L (mitochondrial fission regulator 1 like)
- HPDL (4-hydroxyphenylpyruvate dioxygenase like)
- MCCD1 (mitochondrial coiled-coil domain 1)
- PICK1 (protein interacting with PRKCA 1)
- SERHL2 (serine hydrolase like 2)
- ADCK1 (aarF domain containing kinase 1)
- ATP5MF-PTCD1 (ATP5MF-PTCD1 readthrough)
- ACCS (1-aminocyclopropane-1-carboxylate synthase homolog (inactive))
- HINT3 (histidine triad nucleotide binding protein 3)
